MNXR134743: R06777

Reaction: 3-Methylpyrrole-2,4-dicarboxylic acid (MNXM10066) + ATP (MNXM3) + 3-amino-4,7-dihydroxy-8-methylcoumarin (MNXM4327) = diphosphate (MNXM11) + H(+) (MNXM1) + Coumeroic acid (MNXM7203) + AMP (MNXM728294)
Mass and charge balanced.
Compounds:
- 3-Methylpyrrole-2,4-dicarboxylic acid (MNXM10066; chebi:31119), C7H7NO4, charge 0, SMILES CC1=C(C(=O)O)NC=C1C(=O)O
- ATP (MNXM3; chebi:30616), C10H12N5O13P3, charge -4, SMILES NC1=NC=NC2=C1N=CN2[C@@H]1O[C@H](COP(=O)([O-])OP(=O)([O-])OP(=O)([O-])[O-])[C@@H](O)[C@H]1O
- 3-amino-4,7-dihydroxy-8-methylcoumarin (MNXM4327; chebi:74154), C10H9NO4, charge 0, SMILES CC1=C2OC(=O)C(N)=C(O)C2=CC=C1O
- diphosphate (MNXM11; chebi:33019), HO7P2, charge -3, SMILES [H]OP(=O)([O-])OP(=O)([O-])[O-]
- H(+) (MNXM1; mnx:PROTON), H, charge 1, SMILES [H+]
- Coumeroic acid (MNXM7203; chebi:31435), C17H14N2O7, charge 0, SMILES CC1=C(C(=O)NC2=C(O)C3=CC=C(O)C(C)=C3OC2=O)NC=C1C(=O)O
- AMP (MNXM728294; chebi:456215), C10H12N5O7P, charge -2, SMILES NC1=NC=NC2=C1N=CN2[C@@H]1O[C@H](COP(=O)([O-])[O-])[C@@H](O)[C@H]1O

The same reaction in each source database:
- ModelSEED rxn04592 (R06777): ATP + 3-Amino-4,7-dihydroxy-8-methylcoumarin + 3-Methylpyrrole-2,4-dicarboxylic acid = PPi + AMP + H+ + Coumeroic acid
